Metabolic pathway for itaconic acid production via the different compartments in the specific  A
Expression of the Aspergillus terreus itaconic acid biosynthesis cluster in Aspergillus niger. Laura van der Straat, et al. Microb Cell Fact. 2014;13:11-11. PMC3898256, F1

Metabolic pathway for itaconic acid production via the different compartments in the specific A. niger strain.
